# MARVEL domain-containing protein 3
KEGG ortholog K21099
Symbol: MARVELD3

## Pathways
- Tight junction (map04530)

## Functional classification
- KEGG Orthology (KO) > Brite Hierarchies > Protein families: signaling and cellular processes > Transporters
- Transporters > Other transporters > Pores ion channels

## Genes in model organisms
- Homo sapiens (human): MARVELD3
- Mus musculus (house mouse): Marveld3
- Rattus norvegicus (rat): Marveld3

## Cross-references
- TC: 1.A.64.6.1

## References
- Steed E et al. Identification of MarvelD3 as a tight junction-associated transmembrane protein of the occludin family. BMC Cell Biol 10:95 (2009) doi:10.1186/1471-2121-10-95
